pyruvate fermentation to ethanol I (MetaCyc pathway; reactions matched in BKMS-react)

- alcohol dehydrogenase (EC 1.1.1.1) [Homo sapiens ADH1A, ADH1B, ADH1C, ADH6, ADH7, ADH5; Mus musculus Adh1, Adh7, Adh5; Saccharomyces cerevisiae S288C ADH1, ADH2, ADH3, ADH4, ADH5, SFA1; Escherichia coli K-12 yiaY, adhE, adhP, eutG, frmA; Arabidopsis thaliana ADH1, At1g22430, At1g22440, At1g32780, At1g64710, At4g22110, At5g24760, At5g42250, ADH2]; L-threonine 3-dehydrogenase (EC 1.1.1.103) [Mus musculus Tdh; Escherichia coli K-12 yiaY, tdh; Bacillus subtilis subsp. subtilis str. 168 tdh]; D-arabinitol 4-dehydrogenase (EC 1.1.1.11); L-iditol 2-dehydrogenase (EC 1.1.1.14) [Homo sapiens SORD; Mus musculus Sord; Bacillus subtilis subsp. subtilis str. 168 gutB]; mannitol-1-phosphate 5-dehydrogenase (EC 1.1.1.17) [Escherichia coli K-12 mtlD; Bacillus subtilis subsp. subtilis str. 168 mtlD]; carbonyl reductase (NADPH) (EC 1.1.1.184) [Homo sapiens CBR1, CBR3, DHRS4; Mus musculus Cbr1, Cbr2, Cbr3, Dhrs4]; long-chain-alcohol dehydrogenase (EC 1.1.1.192); alcohol dehydrogenase (NADP+) (EC 1.1.1.2) [Homo sapiens AKR1A1, AKR7A3; Mus musculus Akr1a1; Saccharomyces cerevisiae S288C ADH6, ADH7, YPR1; Escherichia coli K-12 ahr, dkgA, dkgB, gpr, yahK, yeaE, yqhD]; 1,3-propanediol dehydrogenase (EC 1.1.1.202); aldose reductase (EC 1.1.1.21) [Homo sapiens AKR1B1; Mus musculus Akr1b7, Akr1b8, Akr1b1; Saccharomyces cerevisiae S288C GRE3]; methanol dehydrogenase (EC 1.1.1.244); cyclohexanol dehydrogenase (EC 1.1.1.245); 3-methylbutanal reductase (EC 1.1.1.265) [Saccharomyces cerevisiae S288C GRE2]; S-(hydroxymethyl)glutathione dehydrogenase (EC 1.1.1.284) [Homo sapiens ADH5; Mus musculus Adh5; Saccharomyces cerevisiae S288C SFA1; Escherichia coli K-12 frmA; Arabidopsis thaliana ADH2]; S-(hydroxymethyl)mycothiol dehydrogenase (EC 1.1.1.306); (R,R)-butanediol dehydrogenase (EC 1.1.1.4) [Homo sapiens SORD; Saccharomyces cerevisiae S288C BDH1; Bacillus subtilis subsp. subtilis str. 168 bdhA]; D-xylose reductase (NADPH) (EC 1.1.1.431) [Saccharomyces cerevisiae S288C GRE3]; glycerol dehydrogenase (EC 1.1.1.6) [Escherichia coli K-12 gldA]; alcohol dehydrogenase [NAD(P)+] (EC 1.1.1.71) [Homo sapiens CBR1; Mus musculus Cbr1]; octanol dehydrogenase (EC 1.1.1.73); lactaldehyde reductase (EC 1.1.1.77) [Escherichia coli K-12 fucO]; methylglyoxal reductase (NADH) (EC 1.1.1.78) [Saccharomyces cerevisiae S288C ADH1]; isopropanol dehydrogenase (NADP+) (EC 1.1.1.80); (R)-specific secondary alcohol dehydrogenase (NADH) (EC 1.1.1.B4): a primary alcohol + NAD+ = an aldehyde + NADH + H+
   note: general reaction   NADP+ (ec 1.1.1.71, see R00625); NADP+ (ec 1.1.1.71, see R00746); natural substrates
   ids: KEGG R00623,R00754,R07326; MetaCyc ALCOHOL-DEHYDROG-GENERIC-RXN,ALCOHOL-DEHYDROG-RXN,ALCOHOL-DEHYDROGENASE-NADP+-RXN_WOP; SABIO-RK 597; BRENDA BR29164,BS139564,BS405084
- acetaldehyde dehydrogenase (acetylating) (EC 1.2.1.10) [Escherichia coli K-12 mhpF, adhE, eutE]; hexadecanal dehydrogenase (acylating) (EC 1.2.1.42); butanal dehydrogenase (EC 1.2.1.57); propanal dehydrogenase (CoA-propanoylating) (EC 1.2.1.87): acetaldehyde + CoA + NAD+ = acetyl-CoA + NADH + H+
   note: natural substrates
   ids: KEGG R00228; MetaCyc ACETALD-DEHYDROG-RXN; SABIO-RK 163; BRENDA BR36771
- formate C-acetyltransferase (EC 2.3.1.54) [Escherichia coli K-12 pflB, tdcE]: acetyl-CoA + formate = CoA + pyruvate
   note: natural substrates
   ids: KEGG R00212; MetaCyc PYRUVFORMLY-RXN; SABIO-RK 146; BRENDA BR44056
Gene names in square brackets are Swiss-Prot proteins with that EC number.